MNXR183559: aldose reductase

Reaction: NAD(P) (MNXM137) + Alditol (MNXM740827) = NAD(P)H (MNXM162231) + Aldoses (MNXM491171)
Not balanced or not checked.
Compounds:
- NAD(P) (MNXM137; metacycM:NAD-P-OR-NOP), C21H25N7O14P2*, charge -1, SMILES [*]O[C@@H]1[C@H](O)[C@@H](COP(=O)([O-])OP(=O)([O-])OC[C@H]2O[C@@H]([N+]3=CC=CC(C(N)=O)=C3)[C@H](O)[C@@H]2O)O[C@H]1N1C=NC2=C(N)N=CN=C21
- Alditol (MNXM740827; seedM:cpd11734), C2H5O2*, charge 0, SMILES [*]C(O)CO
- NAD(P)H (MNXM162231; metacycM:NADH-P-OR-NOP), C21H26N7O14P2*, charge -2, SMILES [*]O[C@@H]1[C@H](O)[C@@H](COP(=O)([O-])OP(=O)([O-])OC[C@H]2O[C@@H](N3C=CCC(C(N)=O)=C3)[C@H](O)[C@@H]2O)O[C@H]1N1C=NC2=C1N=CN=C2N
- Aldoses (MNXM491171; seedM:cpd22323), C2H3O2*, charge 0, SMILES [*]C(O)C=O
EC numbers: 1.1.1.21 (aldose reductase)

The same reaction in each source database:
- ModelSEED rxn40593: Alditol + NAD-P-OR-NOP = H+ + Aldoses + NADH-P-OR-NOP
